Relations of Homo sapiens PPP1R2B in Comparative Toxicogenomics Database, through Pathway Commons

PPP1R2B is affected by polychlorobiphenyl [PMID 21334430]; rotenone [PMID 29955902]; valproic acid [PMID 29154799].